Relations of Homo sapiens LARGE-AS1 in Comparative Toxicogenomics Database, through Pathway Commons

LARGE-AS1 is affected by aflatoxin B1 [PMID 30157460]; tebuconazole [PMID 30458266].